Cysteinyldopa (cpd17921) in ModelSEED biochemistry

formula C12H16N2O6S, charge 0; SMILES [NH3+][C@@H](CSc1cc(C[C@H]([NH3+])C(=O)[O-])cc(O)c1O)C(=O)[O-]; InChIKey SXISMOAILJWTID-BQBZGAKWSA-N

Synonyms: 5-S-cysteinyldopa; 5-S-Cysteinyl-DOPA

KEGG C17935; MetaCyc CPD-15154

Formed in:
- L-Cysteine + Dopaquinone <=> Cysteinyldopa (rxn15819)
Consumed in:
- Cysteinyldopa <=> Phaeomelanin (rxn15820)
- Dopaquinone + Cysteinyldopa <=> L-Dopa + 5-S-cysteinyldopaquinone (rxn44970)
- Cysteinyldopa => H2O + H+ + 1,4-benzothiazinyl-alanine (rxn47843)